perfluorooctane sulfonic acid (part 20 of 39)
Mus musculus, Comparative Toxicogenomics Database, MeSH C076994

- [perfluorooctane sulfonic acid co-treated with Pectins] results in increased expression of MBNL2 mRNA (PMID 36331819)
- [perfluorooctane sulfonic acid co-treated with Inulin] results in decreased expression of MBP mRNA (PMID 36331819)
- [perfluorooctane sulfonic acid co-treated with Cellulose] results in decreased expression of MBTPS1 mRNA (PMID 36331819)
- [perfluorooctane sulfonic acid co-treated with Cellulose] results in decreased expression of MCC mRNA (PMID 36331819)
- [perfluorooctane sulfonic acid co-treated with Inulin] results in decreased expression of MCC mRNA (PMID 36331819)
- [perfluorooctane sulfonic acid co-treated with Pectins] results in decreased expression of MCC mRNA (PMID 36331819)
- [perfluorooctane sulfonic acid co-treated with Cellulose] results in increased expression of MCCC1 mRNA (PMID 36331819)
- [perfluorooctane sulfonic acid co-treated with Inulin] results in increased expression of MCEE mRNA (PMID 36331819)
- [perfluorooctane sulfonic acid co-treated with Cellulose] results in increased expression of MCL1 mRNA (PMID 36331819)
- [perfluorooctane sulfonic acid co-treated with Cellulose] results in decreased expression of MCM10 mRNA (PMID 36331819)
- [perfluorooctane sulfonic acid co-treated with Inulin] results in decreased expression of MCM10 mRNA (PMID 36331819)
- [perfluorooctane sulfonic acid co-treated with Pectins] results in decreased expression of MCM10 mRNA (PMID 36331819)
- [perfluorooctane sulfonic acid co-treated with Inulin] results in increased expression of MCM2 mRNA (PMID 36331819)
- [perfluorooctane sulfonic acid co-treated with Pectins] results in increased expression of MCM2 mRNA (PMID 36331819)
- [perfluorooctane sulfonic acid co-treated with Cellulose] results in increased expression of MCM5 mRNA (PMID 36331819)
- [perfluorooctane sulfonic acid co-treated with Cellulose] results in increased expression of MCM6 mRNA (PMID 36331819)
- [perfluorooctane sulfonic acid co-treated with Inulin] results in decreased expression of MCM8 mRNA (PMID 36331819)
- [perfluorooctane sulfonic acid co-treated with Pectins] results in increased expression of MCOLN2 mRNA (PMID 36331819)
- [perfluorooctane sulfonic acid co-treated with Cellulose] results in increased expression of MCPH1 mRNA (PMID 36331819)
- [perfluorooctane sulfonic acid co-treated with Pectins] results in increased expression of MCPH1 mRNA (PMID 36331819)
- [perfluorooctane sulfonic acid co-treated with Cellulose] results in increased expression of MCRIP1 mRNA (PMID 36331819)
- [perfluorooctane sulfonic acid co-treated with Cellulose] results in increased expression of MCRIP2 mRNA (PMID 36331819)
- [perfluorooctane sulfonic acid co-treated with Cellulose] results in increased expression of MCU mRNA (PMID 36331819)
- [perfluorooctane sulfonic acid co-treated with Cellulose] results in increased expression of MDH1 mRNA (PMID 36331819)
- [perfluorooctane sulfonic acid co-treated with Cellulose] results in increased expression of MDH2 mRNA (PMID 36331819)
- [perfluorooctane sulfonic acid co-treated with Inulin] results in increased expression of MDH2 mRNA (PMID 36331819)
- [perfluorooctane sulfonic acid co-treated with Pectins] results in increased expression of MDH2 mRNA (PMID 36331819)
- [perfluorooctane sulfonic acid co-treated with Cellulose] results in increased expression of ME1 mRNA (PMID 36331819)
- [perfluorooctane sulfonic acid co-treated with Inulin] results in increased expression of ME1 mRNA (PMID 36331819)
- [perfluorooctane sulfonic acid co-treated with Pectins] results in increased expression of ME1 mRNA (PMID 36331819)
- [perfluorooctane sulfonic acid co-treated with Cellulose] results in decreased expression of MED12 mRNA (PMID 36331819)
- [perfluorooctane sulfonic acid co-treated with Inulin] results in decreased expression of MED13 mRNA (PMID 36331819)
- [perfluorooctane sulfonic acid co-treated with Cellulose] results in decreased expression of MED13L mRNA (PMID 36331819)
- [perfluorooctane sulfonic acid co-treated with Cellulose] results in increased expression of MED20 mRNA (PMID 36331819)
- [perfluorooctane sulfonic acid co-treated with Cellulose] results in increased expression of MED21 mRNA (PMID 36331819)
- [perfluorooctane sulfonic acid co-treated with Pectins] results in increased expression of MED21 mRNA (PMID 36331819)
- [perfluorooctane sulfonic acid co-treated with Cellulose] results in decreased expression of MED28 mRNA (PMID 36331819)
- [perfluorooctane sulfonic acid co-treated with Cellulose] results in decreased expression of MEF2D mRNA (PMID 36331819)
- [perfluorooctane sulfonic acid co-treated with Cellulose] results in increased expression of MEIG1 mRNA (PMID 36331819)
- [perfluorooctane sulfonic acid co-treated with Inulin] results in increased expression of MEIG1 mRNA (PMID 36331819)
- [perfluorooctane sulfonic acid co-treated with Pectins] results in increased expression of MEIG1 mRNA (PMID 36331819)
- [perfluorooctane sulfonic acid co-treated with Cellulose] results in decreased expression of MEIOC mRNA (PMID 36331819)
- [perfluorooctane sulfonic acid co-treated with Cellulose] results in increased expression of MELTF mRNA (PMID 36331819)
- [perfluorooctane sulfonic acid co-treated with Inulin] results in decreased expression of MEOX1 mRNA (PMID 36331819)
- [perfluorooctane sulfonic acid co-treated with Inulin] results in increased expression of MESP2 mRNA (PMID 36331819)
- [perfluorooctane sulfonic acid co-treated with Pectins] results in increased expression of MESP2 mRNA (PMID 36331819)
- [perfluorooctane sulfonic acid co-treated with Cellulose] results in decreased expression of MET mRNA (PMID 36331819)
- [perfluorooctane sulfonic acid co-treated with Cellulose] results in increased expression of METAP1D mRNA (PMID 36331819)
- [perfluorooctane sulfonic acid co-treated with Pectins] results in increased expression of METAP1D mRNA (PMID 36331819)
- [perfluorooctane sulfonic acid co-treated with Cellulose] results in increased expression of METTL15 mRNA (PMID 36331819)
- [perfluorooctane sulfonic acid co-treated with Cellulose] results in increased expression of METTL16 mRNA (PMID 36331819)
- [perfluorooctane sulfonic acid co-treated with Inulin] results in increased expression of METTL22 mRNA (PMID 36331819)
- [perfluorooctane sulfonic acid co-treated with Cellulose] results in decreased expression of METTL23 mRNA (PMID 36331819)
- [perfluorooctane sulfonic acid co-treated with Pectins] results in decreased expression of METTL23 mRNA (PMID 36331819)
- [perfluorooctane sulfonic acid co-treated with Cellulose] results in increased expression of METTL27 mRNA (PMID 36331819)
- [perfluorooctane sulfonic acid co-treated with Pectins] results in increased expression of METTL27 mRNA (PMID 36331819)
- [perfluorooctane sulfonic acid co-treated with Pectins] results in decreased expression of METTL3 mRNA (PMID 36331819)
- [perfluorooctane sulfonic acid co-treated with Cellulose] results in increased expression of METTL9 mRNA (PMID 36331819)
- [perfluorooctane sulfonic acid co-treated with Inulin] results in increased expression of METTL9 mRNA (PMID 36331819)
- [perfluorooctane sulfonic acid co-treated with Pectins] results in increased expression of METTL9 mRNA (PMID 36331819)
- [perfluorooctane sulfonic acid co-treated with Inulin] results in decreased expression of MFAP1A mRNA (PMID 36331819)
- [perfluorooctane sulfonic acid co-treated with Cellulose] results in increased expression of MFAP1B mRNA (PMID 36331819)
- [perfluorooctane sulfonic acid co-treated with Cellulose] results in increased expression of MFAP2 mRNA (PMID 36331819)
- [perfluorooctane sulfonic acid co-treated with Cellulose] results in increased expression of MFGE8 mRNA (PMID 36331819)
- [perfluorooctane sulfonic acid co-treated with Pectins] results in increased expression of MFGE8 mRNA (PMID 36331819)
- [perfluorooctane sulfonic acid co-treated with Cellulose] results in decreased expression of MFHAS1 mRNA (PMID 36331819)
- [perfluorooctane sulfonic acid co-treated with Pectins] results in decreased expression of MFHAS1 mRNA (PMID 36331819)
- [perfluorooctane sulfonic acid co-treated with Cellulose] results in decreased expression of MFSD2A mRNA (PMID 36331819)
- [perfluorooctane sulfonic acid co-treated with Inulin] results in decreased expression of MFSD2A mRNA (PMID 36331819)
- [perfluorooctane sulfonic acid co-treated with Inulin] results in increased expression of MFSD3 mRNA (PMID 36331819)
- [perfluorooctane sulfonic acid co-treated with Cellulose] results in decreased expression of MFSD4B1 mRNA (PMID 36331819)
- [perfluorooctane sulfonic acid co-treated with Pectins] results in decreased expression of MFSD4B1 mRNA (PMID 36331819)
- [perfluorooctane sulfonic acid co-treated with Cellulose] results in decreased expression of MFSD6 mRNA (PMID 36331819)
- [perfluorooctane sulfonic acid co-treated with Cellulose] results in decreased expression of MFSD8 mRNA (PMID 36331819)
- [perfluorooctane sulfonic acid co-treated with Inulin] results in decreased expression of MGA mRNA (PMID 36331819)
- [perfluorooctane sulfonic acid co-treated with Cellulose] results in decreased expression of MGAT1 mRNA (PMID 36331819)
- [perfluorooctane sulfonic acid co-treated with Inulin] results in decreased expression of MGAT1 mRNA (PMID 36331819)
- [perfluorooctane sulfonic acid co-treated with Pectins] results in decreased expression of MGAT1 mRNA (PMID 36331819)
- [perfluorooctane sulfonic acid co-treated with Cellulose] results in increased expression of MGAT4B mRNA (PMID 36331819)
- [perfluorooctane sulfonic acid co-treated with Pectins] results in increased expression of MGEA5 mRNA (PMID 36331819)
- [perfluorooctane sulfonic acid co-treated with Cellulose] results in decreased expression of MGLL mRNA (PMID 36331819)
- [perfluorooctane sulfonic acid co-treated with Pectins] results in decreased expression of MGLL mRNA (PMID 36331819)
- [perfluorooctane sulfonic acid co-treated with Cellulose] results in increased expression of MGMT mRNA (PMID 36331819)
- [perfluorooctane sulfonic acid co-treated with Inulin] results in increased expression of MGMT mRNA (PMID 36331819)
- [perfluorooctane sulfonic acid co-treated with Pectins] results in increased expression of MGMT mRNA (PMID 36331819)
- [perfluorooctane sulfonic acid co-treated with Inulin] results in decreased expression of MGP mRNA (PMID 36331819)
- [perfluorooctane sulfonic acid co-treated with Inulin] results in increased expression of MGST1 mRNA (PMID 36331819)
- [perfluorooctane sulfonic acid co-treated with Pectins] results in increased expression of MGST1 mRNA (PMID 36331819)
- [perfluorooctane sulfonic acid co-treated with Pectins] results in increased expression of MGST2 mRNA (PMID 36331819)
- [perfluorooctane sulfonic acid co-treated with Cellulose] results in increased expression of MGST3 mRNA (PMID 36331819)
- [perfluorooctane sulfonic acid co-treated with Inulin] results in increased expression of MGST3 mRNA (PMID 36331819)
- [perfluorooctane sulfonic acid co-treated with Pectins] results in increased expression of MGST3 mRNA (PMID 36331819)
- [perfluorooctane sulfonic acid co-treated with Cellulose] results in decreased expression of MIA2 mRNA (PMID 36331819)
- [perfluorooctane sulfonic acid co-treated with Cellulose] results in increased expression of MIA3 mRNA (PMID 36331819)
- [perfluorooctane sulfonic acid co-treated with Cellulose] results in decreased expression of MIB1 mRNA (PMID 36331819)
- [perfluorooctane sulfonic acid co-treated with Pectins] results in increased expression of MIB2 mRNA (PMID 36331819)
- [perfluorooctane sulfonic acid co-treated with Inulin] results in decreased expression of MICAL1 mRNA (PMID 36331819)
- [perfluorooctane sulfonic acid co-treated with Cellulose] results in decreased expression of MICAL2 mRNA (PMID 36331819)
- [perfluorooctane sulfonic acid co-treated with Pectins] results in decreased expression of MICAL2 mRNA (PMID 36331819)
- [perfluorooctane sulfonic acid co-treated with Cellulose] results in decreased expression of MICAL3 mRNA (PMID 36331819)
- [perfluorooctane sulfonic acid co-treated with Inulin] results in decreased expression of MICAL3 mRNA (PMID 36331819)
- [perfluorooctane sulfonic acid co-treated with Pectins] results in decreased expression of MICAL3 mRNA (PMID 36331819)
- [perfluorooctane sulfonic acid co-treated with Cellulose] results in increased expression of MICU2 mRNA (PMID 36331819)
- [perfluorooctane sulfonic acid co-treated with Inulin] results in increased expression of MICU2 mRNA (PMID 36331819)
- [perfluorooctane sulfonic acid co-treated with Pectins] results in increased expression of MICU2 mRNA (PMID 36331819)
- [perfluorooctane sulfonic acid co-treated with Cellulose] results in increased expression of MID2 mRNA (PMID 36331819)
- [perfluorooctane sulfonic acid co-treated with Inulin] results in decreased expression of MIDEAS mRNA (PMID 36331819)
- [perfluorooctane sulfonic acid co-treated with Cellulose] results in decreased expression of MIDN mRNA (PMID 36331819)
- [perfluorooctane sulfonic acid co-treated with Inulin] results in decreased expression of MIDN mRNA (PMID 36331819)
- [perfluorooctane sulfonic acid co-treated with Cellulose] results in decreased expression of MIEF1 mRNA (PMID 36331819)
- [perfluorooctane sulfonic acid co-treated with Pectins] results in decreased expression of MIEF1 mRNA (PMID 36331819)
- [perfluorooctane sulfonic acid co-treated with Inulin] results in increased expression of MIEF2 mRNA (PMID 36331819)
- [perfluorooctane sulfonic acid co-treated with Pectins] results in increased expression of MIEF2 mRNA (PMID 36331819)
- [perfluorooctane sulfonic acid co-treated with Pectins] results in increased expression of MIEN1 mRNA (PMID 36331819)
- [perfluorooctane sulfonic acid co-treated with Cellulose] results in decreased expression of MIER1 mRNA (PMID 36331819)
- [perfluorooctane sulfonic acid co-treated with Cellulose] results in increased expression of MIF mRNA (PMID 36331819)
- [perfluorooctane sulfonic acid co-treated with Pectins] results in increased expression of MIF mRNA (PMID 36331819)
- [perfluorooctane sulfonic acid co-treated with Cellulose] results in increased expression of MIGA1 mRNA (PMID 36331819)
- [perfluorooctane sulfonic acid co-treated with Cellulose] results in decreased expression of MIGA2 mRNA (PMID 36331819)
- [perfluorooctane sulfonic acid co-treated with Cellulose] results in increased expression of MINDY4 mRNA (PMID 36331819)
- [perfluorooctane sulfonic acid co-treated with Cellulose] results in decreased expression of MINK1 mRNA (PMID 36331819)
- [perfluorooctane sulfonic acid co-treated with Pectins] results in increased expression of MINOS1 mRNA (PMID 36331819)
- [perfluorooctane sulfonic acid co-treated with Cellulose] results in increased expression of MINPP1 mRNA (PMID 36331819)
- [perfluorooctane sulfonic acid co-treated with Inulin] results in increased expression of MIOS mRNA (PMID 36331819)
- [perfluorooctane sulfonic acid co-treated with Cellulose] results in increased expression of MIOX mRNA (PMID 36331819)
- [perfluorooctane sulfonic acid co-treated with Cellulose] results in increased expression of MIPEP mRNA (PMID 36331819)
- [perfluorooctane sulfonic acid co-treated with Inulin] results in increased expression of MIPEP mRNA (PMID 36331819)
- [perfluorooctane sulfonic acid co-treated with Pectins] results in increased expression of MIPEP mRNA (PMID 36331819)
- [perfluorooctane sulfonic acid co-treated with Cellulose] results in decreased expression of MIR22HG mRNA (PMID 36331819)
- [perfluorooctane sulfonic acid co-treated with Cellulose] results in increased expression of MIRT2 mRNA (PMID 36331819)
- [perfluorooctane sulfonic acid co-treated with Inulin] results in increased expression of MIRT2 mRNA (PMID 36331819)
- [perfluorooctane sulfonic acid co-treated with Pectins] results in increased expression of MIRT2 mRNA (PMID 36331819)
- [perfluorooctane sulfonic acid co-treated with Cellulose] results in decreased expression of MIS12 mRNA (PMID 36331819)
- [perfluorooctane sulfonic acid co-treated with Pectins] results in decreased expression of MIS12 mRNA (PMID 36331819)
- [perfluorooctane sulfonic acid co-treated with Cellulose] results in increased expression of MIS18A mRNA (PMID 36331819)
- [perfluorooctane sulfonic acid co-treated with Cellulose] results in increased expression of MISP mRNA (PMID 36331819)
- [perfluorooctane sulfonic acid co-treated with Cellulose] results in decreased expression of MKKS mRNA (PMID 36331819)
- [perfluorooctane sulfonic acid co-treated with Cellulose] results in increased expression of MKNK2 mRNA (PMID 36331819)
- [perfluorooctane sulfonic acid co-treated with Pectins] results in increased expression of MKNK2 mRNA (PMID 36331819)
- [perfluorooctane sulfonic acid co-treated with Cellulose] results in increased expression of MKRN2OS mRNA (PMID 36331819)
- [perfluorooctane sulfonic acid co-treated with Pectins] results in increased expression of MKRN2OS mRNA (PMID 36331819)
- [perfluorooctane sulfonic acid co-treated with Pectins] results in decreased expression of MKRN3 mRNA (PMID 36331819)
- [perfluorooctane sulfonic acid co-treated with Inulin] results in increased expression of MLEC mRNA (PMID 36331819)
- [perfluorooctane sulfonic acid co-treated with Pectins] results in increased expression of MLEC mRNA (PMID 36331819)
- [perfluorooctane sulfonic acid co-treated with Cellulose] results in decreased expression of MLF2 mRNA (PMID 36331819)
- [perfluorooctane sulfonic acid co-treated with Pectins] results in decreased expression of MLF2 mRNA (PMID 36331819)
- [perfluorooctane sulfonic acid co-treated with Cellulose] results in increased expression of MLKL mRNA (PMID 36331819)
- [perfluorooctane sulfonic acid co-treated with Pectins] results in increased expression of MLKL mRNA (PMID 36331819)
- [perfluorooctane sulfonic acid co-treated with Cellulose] results in increased expression of MLLT11 mRNA (PMID 36331819)
- [perfluorooctane sulfonic acid co-treated with Inulin] results in decreased expression of MLLT3 mRNA (PMID 36331819)
- [perfluorooctane sulfonic acid co-treated with Pectins] results in decreased expression of MLXIPL mRNA (PMID 36331819)
- [perfluorooctane sulfonic acid co-treated with Pectins] results in increased expression of MLYCD mRNA (PMID 36331819)
- [perfluorooctane sulfonic acid co-treated with Cellulose] results in increased expression of MMAB mRNA (PMID 36331819)
- [perfluorooctane sulfonic acid co-treated with Inulin] results in increased expression of MMAB mRNA (PMID 36331819)
- [perfluorooctane sulfonic acid co-treated with Cellulose] results in decreased expression of MMD mRNA (PMID 36331819)
- [perfluorooctane sulfonic acid co-treated with Cellulose] results in decreased expression of MMD2 mRNA (PMID 36331819)
- [perfluorooctane sulfonic acid co-treated with Inulin] results in decreased expression of MMD2 mRNA (PMID 36331819)
- [perfluorooctane sulfonic acid co-treated with Pectins] results in decreased expression of MMD2 mRNA (PMID 36331819)
- [perfluorooctane sulfonic acid co-treated with Cellulose] results in increased expression of MMP12 mRNA (PMID 36331819)
- [perfluorooctane sulfonic acid co-treated with Cellulose] results in increased expression of MMP13 mRNA (PMID 36331819)
- [perfluorooctane sulfonic acid co-treated with Inulin] results in decreased expression of MMP14 mRNA (PMID 36331819)
- [perfluorooctane sulfonic acid co-treated with Inulin] results in increased expression of MMP15 mRNA (PMID 36331819)
- [perfluorooctane sulfonic acid co-treated with Cellulose] results in increased expression of MMP2 mRNA (PMID 36331819)
- [perfluorooctane sulfonic acid co-treated with Inulin] results in decreased expression of MMP2 mRNA (PMID 36331819)
- [perfluorooctane sulfonic acid co-treated with Cellulose] results in increased expression of MMP23 mRNA (PMID 36331819)
- SB 203580 inhibits the reaction [perfluorooctane sulfonic acid results in increased expression of MMP9 protein] (PMID 27818224)
- [perfluorooctane sulfonic acid co-treated with Inulin] results in decreased expression of MMRN1 mRNA (PMID 36331819)
- [perfluorooctane sulfonic acid co-treated with Cellulose] results in decreased expression of MN1 mRNA (PMID 36331819)
- [perfluorooctane sulfonic acid co-treated with Inulin] results in decreased expression of MN1 mRNA (PMID 36331819)
- [perfluorooctane sulfonic acid co-treated with Pectins] results in decreased expression of MN1 mRNA (PMID 36331819)
- [perfluorooctane sulfonic acid co-treated with Cellulose] results in decreased expression of MOB1B mRNA (PMID 36331819)
- [perfluorooctane sulfonic acid co-treated with Inulin] results in decreased expression of MOB3C mRNA (PMID 36331819)
- [perfluorooctane sulfonic acid co-treated with Inulin] results in decreased expression of MOB4 mRNA (PMID 36331819)
- [perfluorooctane sulfonic acid co-treated with Cellulose] results in increased expression of MOCOS mRNA (PMID 36331819)
- [perfluorooctane sulfonic acid co-treated with Inulin] results in increased expression of MOCOS mRNA (PMID 36331819)
- [perfluorooctane sulfonic acid co-treated with Cellulose] results in increased expression of MOGAT1 mRNA (PMID 36331819)
- [perfluorooctane sulfonic acid co-treated with Inulin] results in increased expression of MOGAT1 mRNA (PMID 36331819)
- [perfluorooctane sulfonic acid co-treated with Pectins] results in increased expression of MOGAT1 mRNA (PMID 36331819)
- [perfluorooctane sulfonic acid co-treated with Cellulose] results in increased expression of MOGAT2 mRNA (PMID 36331819)
- [perfluorooctane sulfonic acid co-treated with Inulin] results in increased expression of MOGAT2 mRNA (PMID 36331819)
- [perfluorooctane sulfonic acid co-treated with Pectins] results in increased expression of MOGAT2 mRNA (PMID 36331819)
- [perfluorooctane sulfonic acid co-treated with Cellulose] results in decreased expression of MOGS mRNA (PMID 36331819)
- [perfluorooctane sulfonic acid co-treated with Pectins] results in decreased expression of MOGS mRNA (PMID 36331819)
- [perfluorooctane sulfonic acid co-treated with Cellulose] results in decreased expression of MON1B mRNA (PMID 36331819)
- [perfluorooctane sulfonic acid co-treated with Pectins] results in decreased expression of MON1B mRNA (PMID 36331819)
- [perfluorooctane sulfonic acid co-treated with Cellulose] results in decreased expression of MON2 mRNA (PMID 36331819)
- [perfluorooctane sulfonic acid co-treated with Inulin] results in decreased expression of MON2 mRNA (PMID 36331819)
- [perfluorooctane sulfonic acid co-treated with Pectins] results in decreased expression of MON2 mRNA (PMID 36331819)
- [perfluorooctane sulfonic acid co-treated with Pectins] results in increased expression of MORC4 mRNA (PMID 36331819)
- [perfluorooctane sulfonic acid co-treated with Inulin] results in decreased expression of MORF4L2 mRNA (PMID 36331819)
- [perfluorooctane sulfonic acid co-treated with Cellulose] results in increased expression of MORN1 mRNA (PMID 36331819)
- [perfluorooctane sulfonic acid co-treated with Inulin] results in increased expression of MORN2 mRNA (PMID 36331819)
- [perfluorooctane sulfonic acid co-treated with Pectins] results in increased expression of MOSPD1 mRNA (PMID 36331819)
- [perfluorooctane sulfonic acid co-treated with Pectins] results in increased expression of MOSPD2 mRNA (PMID 36331819)
- [perfluorooctane sulfonic acid co-treated with Cellulose] results in decreased expression of MOSPD3 mRNA (PMID 36331819)
- [perfluorooctane sulfonic acid co-treated with Inulin] results in decreased expression of MOV10 mRNA (PMID 36331819)
- [perfluorooctane sulfonic acid co-treated with Pectins] results in decreased expression of MOV10 mRNA (PMID 36331819)
- [perfluorooctane sulfonic acid co-treated with Cellulose] results in decreased expression of MOXD1 mRNA (PMID 36331819)
- [perfluorooctane sulfonic acid co-treated with Inulin] results in increased expression of MPDU1 mRNA (PMID 36331819)
- [perfluorooctane sulfonic acid co-treated with Cellulose] results in decreased expression of MPDZ mRNA (PMID 36331819)
- [perfluorooctane sulfonic acid co-treated with Pectins] results in decreased expression of MPHOSPH10 mRNA (PMID 36331819)
- [perfluorooctane sulfonic acid co-treated with Cellulose] results in increased expression of MPHOSPH6 mRNA (PMID 36331819)
- [perfluorooctane sulfonic acid co-treated with Cellulose] results in increased expression of MPHOSPH9 mRNA (PMID 36331819)
- [perfluorooctane sulfonic acid co-treated with Cellulose] results in decreased expression of MPND mRNA (PMID 36331819)
- [perfluorooctane sulfonic acid co-treated with Cellulose] results in increased expression of MPP1 mRNA (PMID 36331819)
- [perfluorooctane sulfonic acid co-treated with Pectins] results in increased expression of MPP1 mRNA (PMID 36331819)
- [perfluorooctane sulfonic acid co-treated with Inulin] results in decreased expression of MPP2 mRNA (PMID 36331819)
- [perfluorooctane sulfonic acid co-treated with Cellulose] results in increased expression of MPP3 mRNA (PMID 36331819)
- [perfluorooctane sulfonic acid co-treated with Pectins] results in decreased expression of MPP6 mRNA (PMID 36331819)
- [perfluorooctane sulfonic acid co-treated with Cellulose] results in decreased expression of MPPE1 mRNA (PMID 36331819)
- [perfluorooctane sulfonic acid co-treated with Inulin] results in decreased expression of MPPE1 mRNA (PMID 36331819)
- [perfluorooctane sulfonic acid co-treated with Pectins] results in decreased expression of MPPE1 mRNA (PMID 36331819)
- [perfluorooctane sulfonic acid co-treated with Cellulose] results in decreased expression of MPRIP mRNA (PMID 36331819)
- [perfluorooctane sulfonic acid co-treated with Inulin] results in decreased expression of MPRIP mRNA (PMID 36331819)
- [perfluorooctane sulfonic acid co-treated with Pectins] results in decreased expression of MPRIP mRNA (PMID 36331819)
- [perfluorooctane sulfonic acid co-treated with Cellulose] results in decreased expression of MPST mRNA (PMID 36331819)
- [perfluorooctane sulfonic acid co-treated with Pectins] results in decreased expression of MPST mRNA (PMID 36331819)
- [perfluorooctane sulfonic acid co-treated with Pectins] results in increased expression of MPV17 mRNA (PMID 36331819)
- [perfluorooctane sulfonic acid co-treated with Inulin] results in increased expression of MPV17L mRNA (PMID 36331819)
- [perfluorooctane sulfonic acid co-treated with Pectins] results in increased expression of MPV17L mRNA (PMID 36331819)
- [perfluorooctane sulfonic acid co-treated with Cellulose] results in increased expression of MRAP mRNA (PMID 36331819)
- [perfluorooctane sulfonic acid co-treated with Inulin] results in increased expression of MRAP mRNA (PMID 36331819)
- [perfluorooctane sulfonic acid co-treated with Pectins] results in increased expression of MRAP mRNA (PMID 36331819)
- [perfluorooctane sulfonic acid co-treated with Inulin] results in increased expression of MRAS mRNA (PMID 36331819)
- [perfluorooctane sulfonic acid co-treated with Pectins] results in increased expression of MRAS mRNA (PMID 36331819)
- [perfluorooctane sulfonic acid co-treated with Inulin] results in decreased expression of MRC2 mRNA (PMID 36331819)
- [perfluorooctane sulfonic acid co-treated with Inulin] results in increased expression of MREG mRNA (PMID 36331819)
- [perfluorooctane sulfonic acid co-treated with Pectins] results in increased expression of MREG mRNA (PMID 36331819)
- [perfluorooctane sulfonic acid co-treated with Cellulose] results in decreased expression of MRFAP1 mRNA (PMID 36331819)
- [perfluorooctane sulfonic acid co-treated with Pectins] results in increased expression of MRGPRB11-PS mRNA (PMID 36331819)
- [perfluorooctane sulfonic acid co-treated with Cellulose] results in increased expression of MRI1 mRNA (PMID 36331819)
- [perfluorooctane sulfonic acid co-treated with Pectins] results in increased expression of MRI1 mRNA (PMID 36331819)
- [perfluorooctane sulfonic acid co-treated with Inulin] results in increased expression of MRM2 mRNA (PMID 36331819)
- [perfluorooctane sulfonic acid co-treated with Cellulose] results in increased expression of MRM3 mRNA (PMID 36331819)
- [perfluorooctane sulfonic acid co-treated with Pectins] results in increased expression of MRM3 mRNA (PMID 36331819)
- [perfluorooctane sulfonic acid co-treated with Inulin] results in increased expression of MRNIP mRNA (PMID 36331819)
- [perfluorooctane sulfonic acid co-treated with Cellulose] results in increased expression of MROH1 mRNA (PMID 36331819)
- [perfluorooctane sulfonic acid co-treated with Pectins] results in increased expression of MROH1 mRNA (PMID 36331819)
- [perfluorooctane sulfonic acid co-treated with Cellulose] results in increased expression of MRPL10 mRNA (PMID 36331819)
- [perfluorooctane sulfonic acid co-treated with Inulin] results in increased expression of MRPL14 mRNA (PMID 36331819)
- [perfluorooctane sulfonic acid co-treated with Pectins] results in increased expression of MRPL14 mRNA (PMID 36331819)
- [perfluorooctane sulfonic acid co-treated with Cellulose] results in increased expression of MRPL15 mRNA (PMID 36331819)
- [perfluorooctane sulfonic acid co-treated with Inulin] results in increased expression of MRPL15 mRNA (PMID 36331819)
